PPP1R12B (protein phosphatase 1, regulatory (inhibitor) subunit 12B)
Signalling relations curated in SPIKE. Organism: Homo sapiens.

Member of: myosin phosphatase (complex); MLC phosphatase (complex)
Interacts with: PPP1CB (IP) [PMID 16189514]; IL16 (IP) [PMID 16189514]